Organism: Homo sapiens
Source: DIANA-TarBase

Experimentally supported targets (4):
- TENT4A (terminal nucleotidyltransferase 4A)
- DSE (dermatan sulfate epimerase)
- FCGR2B (Fc gamma receptor IIb)
- H1-5 (H1.5 linker histone, cluster member)

microRNA: hsa-miR-4466
